Glycolysis in Phanerodontia chrysosporium (White-rot fungus) (Sporotrichum pruinosum)

Class: Carbohydrate degradation

Sub-pathway: pyruvate from D-glyceraldehyde 3-phosphate
Step 1 of 5: Glyceraldehyde-3-phosphate dehydrogenase, gene GPD, UniProt Q01982, EC 1.2.1.12
  D-glyceraldehyde 3-phosphate + phosphate + NAD(+) = (2R)-3-phospho-glyceroyl phosphate + NADH + H(+) [RHEA:10300]
  Location: Cytoplasm
